# VTC2, GDP-L-galactose phosphorylase 1 (Arabidopsis thaliana)

Lipid-related gene in the LIPID MAPS Proteome Database (LMP010239). Gene ID 828792. UniProt Q8RWE8.

Synonyms: F10M23.190; F10M23_190; vitamin c defective 2; VTC2
EC Number: 2.7.7.69
Summary: Encodes a novel protein involved in ascorbate biosynthesis, which was shown to catalyze the transfer of GMP from GDP-galactose to a variety of hexose-1-phosphate acceptors. Recessive mutation has a reduced amount of vitamin C, lower level of non-photochemical quenching, and reduced rate of conversion of violaxanthin to zeaxanthin in high light.
KEGG pathways: Ascorbate and aldarate metabolism; Biosynthesis of secondary metabolites; Metabolic pathways
GO function: GDP-D-glucose phosphorylase activity (IDA); GDP-galactose:glucose-1-phosphate guanylyltransferase activity (IDA); GDP-galactose:mannose-1-phosphate guanylyltransferase activity (IDA); GDP-galactose:myoinositol-1-phosphate guanylyltransferase activity (IDA); galactose-1-phosphate guanylyltransferase (GDP) activity (IDA); glucose-1-phosphate guanylyltransferase (GDP) activity (IDA); guanyl-nucleotide exchange factor activity (IEA); hydrolase activity (IEA); mannose-1-phosphate guanylyltransferase (GDP) activity (IDA); nucleotide binding (IEA); quercetin 4'-O-glucosyltransferase activity (IDA)
GO process: L-ascorbic acid biosynthetic process (IMP); defense response by callose deposition in cell wall (IMP); defense response to bacterium (IMP); response to heat (IMP); response to jasmonic acid (IEP)
GO component: cytoplasm (IEA); nucleus (IEA)
Domains: GDP-L-galactose/GDP-D-glucose phosphorylase